Left side:
- pravastatin lactone: CHEBI:145933; formula C23H34O6, charge 0; SMILES CC[C@H](C)C(=O)O[C@H]1C[C@H](O)C=C2C=C[C@H](C)[C@H](CC[C@@H]3C[C@@H](O)CC(=O)O3)[C@H]21
- H2O [water]: CHEBI:15377; formula H2O, charge 0; SMILES O
Right side:
- pravastatin [pravastatin(1−)]: CHEBI:63660; formula C23H35O7, charge -1; SMILES CC[C@H](C)C(=O)O[C@H]1C[C@H](O)C=C2C=C[C@H](C)[C@H](CC[C@@H](O)C[C@@H](O)CC(=O)[O-])[C@H]21
- H(+) [hydron]: CHEBI:15378; formula H, charge 1; SMILES [H+]
Reaction SMILES (left to right): [H][C@@]12C(=C[C@@H](O)C[C@@H]1OC(=O)[C@@H](C)CC)/C=C\[C@H](C)[C@@H]2CC[C@@H]1C[C@@H](O)CC(=O)O1.[H]O[H]>>[H][C@@]12C(=C[C@@H](O)C[C@@H]1OC(=O)[C@@H](C)CC)/C=C\[C@H](C)[C@@H]2CC[C@@H](O)C[C@@H](O)CC(=O)[O-].[H+]
Status: approved, chemically balanced.

Literature: PMID:8272408

These participants make up RHEA:63048: pravastatin lactone + H2O = pravastatin + H(+)
Comment: This reaction can occur spontaneously.
